FKBP8 (FK506 binding protein 8, 38kDa)
Signalling relations curated in SPIKE. Organism: Homo sapiens.

Upstream: RHEB inhibits (-) FKBP8 by physical interaction [Bai 2007, PMID 17991864]
Downstream: FKBP8 inhibits (-) MTOR by physical interaction [Bai 2007, PMID 17991864]
Downstream: FKBP8 activates (+) BCL2L1 by physical interaction [Shirane 2003, PMID 12510191]
Downstream: FKBP8 activates (+) BCL2 by physical interaction [Shirane 2003, PMID 12510191]
Interacts with: PPP3CA (IP) [PMID 16189514]; EGFR (Y2H) [PMID 20029029]; FKBP8 (IP) [PMID 17024179]; FKBP8 (IP) [PMID 17024179]; BCL2 [PMID 15733859]; BCL2L1 (IP) [PMID 15733859, 16189514]; HSP90AA1 (IP) [PMID 17024179]; CALM3 (IP) [PMID 15757646]; MAPK14 (IP) [PMID 16169070]